quercetin gentiotetraside biosynthesis

Organisms with evidence: Arabidopsis thaliana, Citrus x paradisi, Allium cepa, Rosa hybrid cultivar, Catharanthus roseus
Source: MetaCyc

Identifier: PWY-7137
Pathway class: Flavonol Biosynthesis
Linked pathways: quercetin -> flavonol biosynthesis
Expected taxonomic range: Magnoliopsida
Expected taxonomic range: Magnoliopsida

Reactions in order:
1. UDP-α-D-glucose + quercetin => UDP + quercetin-3-glucoside + H+ (EC 2.4.1.91; RXN1F-462)
   enzyme: quercetin UDP-glucosyltransferase [Arabidopsis thaliana], encoded by UGT71B1 (At3g21750)
   enzyme: quercetin 3-O-glucosyltransferase, gene not recorded (protein flavonol 3-O-glucosyltransferase); inhibited by UDP (allosteric)
   enzyme: quercetin 3-O-glucosyltransferase [Citrus x paradisi], encoded by F3OGT (C5MR71); inhibited by diethylpyrocarbonate, tetranitromethane, diacetyl, UDP (allosteric), Fe2+, 2,4-dinitrobenzenesulfonyl chloride, Zn2+, N-bromosuccinimide, Cu2+, 1-fluoro-2,4-dinitrobenzene, 5,5'-dithio-bis-2-nitrobenzoate
   enzyme: UDP-glucose:quercetin 3-O-glucosyltransferase, gene not recorded (protein flavonol 3-O-glucosyltransferase)
   enzyme: quercetin 3-O-glucosyltransferase, gene not recorded (protein flavonoid 3-O-glucosyltransferase)
   enzyme: quercetin-3-O-glucosyltransferase, gene not recorded
   enzyme: quercetin-3-O-glucosyltransferase [Allium cepa], encoded by UGT73G1 (Q7XJ50)
   enzyme: quercetin 3-O-glucosyltransferase [Rosa hybrid cultivar], encoded by UF3GT2 (A8CDW8)
   enzyme: flavonol 3-O-glucosyltransferase, gene not recorded
   enzyme: UDP-glucose:quercetin 3-O-glucosyltransferase [Arabidopsis thaliana], encoded by AT4g01070, UGT73B2 (UGT73B2)
2. UDP-α-D-glucose + quercetin-3-glucoside => quercetin-3-gentiobioside + UDP (EC 2.4.1.-; RXN-13797)
   enzyme: quercetin-3-O-glucoside 1,6-glucosyltransferase, gene not recorded (protein curcumin glucoside 1,6-glucosyltransferase); activated by (-)-methyl jasmonate
   enzyme: quercetin-3-O-glucoside 1,6-glucosyltransferase [Catharanthus roseus], encoded by UGT3 (C5NN14); activated by (-)-methyl jasmonate
3. UDP-α-D-glucose + quercetin-3-gentiobioside => quercetin-3-gentiotrioside + UDP + H+ (EC 2.4.1.-; RXN-13798)
   enzyme: quercetin gentiobioside 1,6-glucosyltransferase [Catharanthus roseus], encoded by UGT3 (C5NN14); activated by (-)-methyl jasmonate
4. UDP-α-D-glucose + quercetin-3-gentiotrioside => quercetin-3-gentiotetraside + UDP + H+ (EC 2.4.1.-; RXN-13799)
   enzyme: quercetin gentiotrioside 1,6-glucosyltransferase [Catharanthus roseus], encoded by UGT3 (C5NN14); activated by (-)-methyl jasmonate

Genes (7): UGT71B1, F3OGT, UGT73G1, UF3GT2, AT4g01070, UGT73B2, UGT3
